CSNK1G1 (Homo sapiens): relations recorded in HumanCyc
These relations were computed from reaction records, so a cited paper may support only one of the underlying steps.

CSNK1G1 catalyses a step that follows the step catalysed by OGA [PMID 11788610].